MNXR168938: sn-1 oleoyl-lipid 12-desaturase

Reaction: 2 oxidized [2Fe-2S]-[ferredoxin] + a 1-[(9Z,12Z)-octadecdienoyl]-2-acyl-glycerolipid + 2 H2O = 2 reduced [2Fe-2S]-[ferredoxin] + a 1-[(9Z)-octadecenoyl]-2-acyl-glycerolipid + O2
Not balanced or not checked.
Compounds:
- oxidized [2Fe-2S]-[ferredoxin] (MNXM1089881; rheaG:10000)
- a 1-[(9Z,12Z)-octadecdienoyl]-2-acyl-glycerolipid (MNXM729057; chebi:87010), C22H36O5*2, charge 0, SMILES [*]OC[C@@H](COC(=O)CCCCCCC/C=C\C/C=C\CCCCC)OC([*])=O
- H2O (WATER; mnx:WATER), H2O, charge 0, SMILES [H]O[H]
- reduced [2Fe-2S]-[ferredoxin] (MNXM1089882; rheaG:10001)
- a 1-[(9Z)-octadecenoyl]-2-acyl-glycerolipid (MNXM728804; chebi:87008), C22H38O5*2, charge 0, SMILES [*]OC[C@@H](COC(=O)CCCCCCC/C=C\CCCCCCCC)OC([*])=O
- O2 (MNXM735438; chebi:15379), O2, charge 0, SMILES O=O
EC numbers: 1.14.19.45 (sn-1 oleoyl-lipid 12-desaturase)

The same reaction in each source database:
- Rhea 46776: a 1-[(9Z)-octadecenoyl]-2-acyl-glycerolipid + 2 reduced [2Fe-2S]-[ferredoxin] + O2 + 2 H(+) = a 1-[(9Z,12Z)-octadecdienoyl]-2-acyl-glycerolipid + 2 oxidized [2Fe-2S]-[ferredoxin] + 2 H2O
